Organism: Homo sapiens

Regulation collected from pathway and interaction resources:
Signalling regulators without a cited paper, each activates [this complex]: CHUK [KEGG-MEDICUS]

Intercellular roles and location: intracellular

Target: NFKB2+RELB
Identifier: complex of Q00653_Q01201